Regulated entity: H3-2
Type: protein
Organism: Homo sapiens
Identifier: Q5TEC6
Protein name: Histone H3-7

Curated causal relations that act on it:
1. SIRT7 (NAD-dependent protein deacetylase sirtuin-7) up-regulates the activity of H3-2 by deacetylation at Lys19 (TGGKAPRkQLATKAA), Lys38 (PATGGVKkPHRYRPG), Lys37 (APATGGVkKPHRYRP).
  Evidence (PMID 22722849): SIRT7 links H3K18 deacetylation to maintenance of oncogenic transformation. Genome-wide binding studies reveal that SIRT7 binds to promoters of a specific set of gene targets, where it deacetylates H3K18Ac and promotes transcriptional repression.
  Evidence (PMID 30653310): Besides confirming the previously reported histone H3K18 deacylation activity, our results revealed that SIRT7 has an astonishingly high activity to catalyze deacylation of H3K36 and is also catalytically active to deacylate H3K37.
2. KDM3A (Lysine-specific demethylase 3A) up-regulates the activity of H3-2 by demethylation at Lys10 (RTKQTARkSTGGKAP).
  Evidence (PMID 16603237; Homo sapiens): Using a biochemical assay coupled with chromatography, we have purified a JmjC domain-containing protein, JHDM2A, which specifically demethylates mono- and dimethyl-H3K9.
3. SLBP (Histone RNA hairpin-binding protein) increases the expression of H3-2 by translation regulation.
  Evidence (PMID 19155325; Homo sapiens, U2-OS cell): Synthesis of mature histone mRNA requires only a single processing reaction: an endonucleolytic cleavage between a conserved stem-loop and a purine-rich downstream element to form the 3' end. The stem-loop binding protein (SLBP) is required for processing, and following processing, histone mRNA is transported to the cytoplasm, where SLBP participates in translation of the histone mRNA We used radiolabeled probes generated by PCR targeting the open reading frame (ORF) to detect histones H2A, H2B, H3, H4, and H1 and used 7SK snRNA as a loading control (Fig. 2A). The abundance of histone H2A, H2B, H3, and H4 mRNAs is reduced to 37% to 70% of control levels in the SLBP knockdown cells when compared to the C2 control.
4. KAT2A (Histone acetyltransferase KAT2A) down-regulates the activity of H3-2 by acetylation at Lys10 (RTKQTARkSTGGKAP), Lys15 (ARKSTGGkAPRKQLA); acting in SAGA complex.
  Evidence (PMID 34811519; Homo sapiens; Acetlyation of H3 causes transcriptional activation, thus has an inhibitory role on H3): The HAT module within the SAGA and ADA complexes acetylates histone H3, mainly on residues K9 and K14.
5. KAT2B (Histone acetyltransferase KAT2B) down-regulates the activity of H3-2 by acetylation at Lys15 (ARKSTGGkAPRKQLA), Lys10 (RTKQTARkSTGGKAP); acting in SAGA complex.
  Evidence (PMID 34811519; Homo sapiens; Acetlyation of H3 causes transcriptional activation, thus has an inhibitory role on H3): The HAT module within the SAGA and ADA complexes acetylates histone H3, mainly on residues K9 and K14.
6. SAGA complex (complex: ATXN7, SUPT3H, TADA3, TAF5L, SUPT7L, TAF10, ATXN7L3, TAF1A, TAF12, TAF9, TAF2, TAF8, TADA2B, SUPT20H, KAT2A, KAT2B, TADA1, SGF29, ENY2, USP22, TRRAP, TAF6L) down-regulates the activity of H3-2 by acetylation at Lys15 (ARKSTGGkAPRKQLA), Lys10 (RTKQTARkSTGGKAP).
  Evidence (PMID 34811519; Homo sapiens; Acetlyation of H3 causes transcriptional activation, thus has an inhibitory role on H3): The HAT module within the SAGA and ADA complexes acetylates histone H3, mainly on residues K9 and K14.
7. BAZ2B (Bromodomain adjacent to zinc finger domain protein 2B) down-regulates the activity of H3-2 by binding; target modified by acetylation:Lys15.
  Evidence (PMID 31999386; Homo sapiens): The BAZ2B bromodomain has been shown to bind to acetylated H3K14 (H3K14ac), whose presence at promoter regions is generally associated with gene activation. This suggests a potential role for BAZ2B in transcriptional activation.